# Glycine cleavage system
KEGG network element N01611, Homo sapiens
Type: Reference

## Definition
GCSH == (GLDC+AMT+DLD)

## Steps
1. GCSH forms a complex with (GLDC+AMT+DLD).

## Genes
  GCSH; glycine cleavage system protein H (GeneID 2653)
  GLDC; glycine decarboxylase (GeneID 2731)
  AMT; aminomethyltransferase (GeneID 275)
  DLD; dihydrolipoamide dehydrogenase (GeneID 1738)

## Network maps
  Glycine, serine and arginine metabolism (nt06033)

## Pathways
  Glycine, serine and threonine metabolism (hsa00260)

## References
  Kikuchi G et al. Glycine cleavage system: reaction mechanism, physiological significance, and hyperglycinemia. Proc Jpn Acad Ser B Phys Biol Sci 84:246-63 (2008) doi:10.2183/pjab.84.246
